pyruvate decarboxylase

Organism: Saccharomyces cerevisiae S288C

Subunits
Pyruvate decarboxylase isozyme 1 (PDC1, UniProt P06169), EC 4.1.1.-; 4.1.1.1. Major of three pyruvate decarboxylases (PDC1, PDC5, PDC6) implicated in the nonoxidative conversion of pyruvate to acetaldehyde and carbon dioxide during alcoholic fermentation. Most of the produced acetaldehyde is subsequently reduced to ethanol, but some is required for cytosolic acetyl-CoA production for biosynthetic pathways. The enzyme is also one of five 2-oxo acid decarboxylases (PDC1, PDC5, PDC6, ARO10, and THI3) able to decarboxylate more complex 2-oxo acids (alpha-ketoacids) than pyruvate, which seem mainly involved in amino acid catabolism. Here the enzyme catalyzes the decarboxylation of amino acids, which, in a first step, have been transaminated to the corresponding 2-oxo acids. In a third step, the resulting aldehydes are reduced to alcohols, collectively referred to as fusel oils or alcohols. Its preferred substrates are the transaminated amino acids valine, isoleucine, phenylalanine, and tryptophan, whereas leucine is no substrate. In a side-reaction the carbanionic intermediate (or active aldehyde) generated by decarboxylation or by activation of an aldehyde can react with an aldehyde via condensation (or carboligation) yielding a 2-hydroxy ketone, collectively called acyloins.
pyruvate decarboxylase 2 (PDC5, UniProt P16467), EC 4.1.1.-; 4.1.1.1. Second most abundant of three pyruvate decarboxylases (PDC1, PDC5, PDC6) implicated in the nonoxidative conversion of pyruvate to acetaldehyde and carbon dioxide during alcoholic fermentation. Most of the produced acetaldehyde is subsequently reduced to ethanol, but some is required for cytosolic acetyl-CoA production for biosynthetic pathways. The enzyme is also one of five 2-oxo acid decarboxylases (PDC1, PDC5, PDC6, ARO10, and THI3) able to decarboxylate more complex 2-oxo acids (alpha-keto-acids) than pyruvate, which seem mainly involved in amino acid catabolism. Here the enzyme catalyzes the decarboxylation of amino acids, which, in a first step, have been transaminated to the corresponding 2-oxo acids. In a third step, the resulting aldehydes are reduced to alcohols, collectively referred to as fusel oils or alcohols. Its preferred substrates are the transaminated amino acids valine, isoleucine, phenylalanine, and tryptophan, whereas leucine is no substrate. In a side-reaction the carbanionic intermediate (or active aldehyde) generated by decarboxylation or by activation of an aldehyde can react with an aldehyde via condensation (or carboligation) yielding a 2-hydroxy ketone, collectively called acyloins.
Pyruvate decarboxylase isozyme 3 (PDC6, UniProt P26263), EC 4.1.1.1. Minor of three pyruvate decarboxylases (PDC1, PDC5, PDC6) implicated in the nonoxidative conversion of pyruvate to acetaldehyde and carbon dioxide during alcoholic fermentation. Most of the produced acetaldehyde is subsequently reduced to ethanol, but some is required for cytosolic acetyl-CoA production for biosynthetic pathways. The enzyme is also one of five 2-oxo acid decarboxylases (PDC1, PDC5, PDC6, ARO10, and THI3) able to decarboxylate more complex 2-oxo acids (alpha-keto-acids) than pyruvate, which seem mainly involved in amino acid catabolism. Here the enzyme catalyzes the decarboxylation of amino acids, which, in a first step, have been transaminated to the corresponding 2-oxo acids. In a third step, the resulting aldehydes are reduced to alcohols, collectively referred to as fusel oils or alcohols. Its preferred substrates are the transaminated amino acids valine, isoleucine, phenylalanine, and tryptophan, whereas leucine is no substrate. In a side-reaction the carbanionic intermediate (or active aldehyde) generated by decarboxylation or by activation of an aldehyde can react with an aldehyde via condensation (or carboligation) yielding a 2-hydroxy ketone, collectively called acyloins. The expression level of this protein in the presence of fermentable carbon sources is so low that it can not compensate for the other two pyruvate decarboxylases to sustain fermentation.

Reactions catalysed
2-Oxo-3-phenylpropanoic acid (Mixture oxo and keto) + Hydrogen Ion => Carbon dioxide + Phenylacetaldehyde
4-Hydroxyphenylpyruvic acid + Hydrogen Ion => 4-Hydroxyphenylacetaldehyde + Carbon dioxide
indole-3-pyruvate + Hydrogen Ion => Indoleacetaldehyde + Carbon dioxide
Pyruvic acid + Hydrogen Ion => Carbon dioxide + Acetaldehyde
α-Ketoisovaleric acid + Hydrogen Ion => Carbon dioxide + 2-Methylpropanal
(S)-3-methyl-2-oxopentanoate + Hydrogen Ion => ()-2-Methylbutanal + Carbon dioxide